DOCK9 (dedicator of cytokinesis 9)
Signalling relations curated in SPIKE. Organism: Homo sapiens.

- Member of: RhoGEFs (family); GEFs (family)
- Interacts with: ATXN1 (Y2H) [PMID 16713569]